EC 2.1.1.117, (S)-scoulerine 9-O-methyltransferase (SABIO-RK enzyme)
Other names: S-adenosyl-L-methionine:(S)-scoulerine 9-O-methyltransferase
Class: Transferases > Transferring one-carbon groups > Methyltransferases

Reactions measured:
- S-Adenosyl-L-methionine + (S)-Scoulerine <-> S-Adenosyl-L-homocysteine + 5,8,13,13a-Tetrahydrocolumbamine